MNXR170187: reaction in the MetaNetX namespace

Reaction: (11R,12S)-epoxy-(5Z,8Z,14Z)-eicosatrienoate + H2O = (11S,12S)-dihydroxy-(5Z,8Z,14Z)-eicosatrienoate
Mass and charge balanced.
Compounds:
- (11R,12S)-epoxy-(5Z,8Z,14Z)-eicosatrienoate (MNXM163013; chebi:131970), C20H31O3, charge -1, SMILES CCCCC/C=C\C[C@@H]1O[C@@H]1C/C=C\C/C=C\CCCC(=O)[O-]
- H2O (WATER; mnx:WATER), H2O, charge 0, SMILES [H]O[H]
- (11S,12S)-dihydroxy-(5Z,8Z,14Z)-eicosatrienoate (MNXM745384; chebi:138005), C20H33O4, charge -1, SMILES CCCCC/C=C\C[C@H](O)[C@@H](O)C/C=C\C/C=C\CCCC(=O)[O-]

The same reaction in each source database:
- Rhea 54004: (11R,12S)-epoxy-(5Z,8Z,14Z)-eicosatrienoate + H2O = (11S,12S)-dihydroxy-(5Z,8Z,14Z)-eicosatrienoate
